Photosynthesis
KEGG reference pathway map00195
Class: Metabolism > Energy metabolism

Photosynthesis in green plants and specialized bacteria is the process of utilizing light energy to synthesize organic compounds from carbon dioxide and water. It consists of the light dependent part (light reaction) and the light independent part (dark reaction, carbon fixation). The light reaction takes place in thylakoid, a membrane-bound compartment inside chloroplasts and cyanobacteria. The light energy is used by photosystems I and II to generate proton motive force and reducing power (NADPH or NADH). The proton motive force is used by ATP synthase to generate ATP, essentially in the same way as the mitochondrial respiratory chain. The supplies of ATP and NAD(P)H are then used to fix carbon dioxide.

F-type ATPase, prokaryotes and chloroplasts (module M00157):
(1) ADP + Orthophosphate => ATP + H2O. Reaction R00086: ATP + H2O <=> ADP + Orthophosphate [EC 3.6.1.15, 3.6.1.5, 3.6.1.8, 7.1.2.2, 3.6.1.-]. Enzyme: nucleoside-triphosphate phosphatase.

Cytochrome b6f complex (module M00162):
(1) Plastoquinol + Oxidized plastocyanin => Plastoquinone + Reduced plastocyanin. Reaction R03817: Plastoquinol + 2 Oxidized plastocyanin + 2 H+ <=> Plastoquinone + 2 Reduced plastocyanin + 4 H+ [EC 7.1.1.6]. Catalysed by cytochrome b6-f complex iron-sulfur subunit (petC, K02636). Genes: Arabidopsis PETC.

Photosystem II (module M00161):
(1) Plastoquinone + H2O => Plastoquinol + Oxygen. Reaction R09503: 2 H2O + 2 Plastoquinone + 4 hn <=> Oxygen + 2 Plastoquinol [EC 1.10.3.9]. Catalysed by photosystem II P680 reaction center D1 protein (psbA, K02703); photosystem II P680 reaction center D2 protein (psbD, K02706). Genes: Arabidopsis psbA, psbD.

Photosystem I (module M00163):
(1) Reduced plastocyanin + Oxidized ferredoxin => Oxidized plastocyanin + Reduced ferredoxin. Reaction R09542: Reduced plastocyanin + Oxidized ferredoxin + hn <=> Oxidized plastocyanin + Reduced ferredoxin [EC 1.97.1.12]. Catalysed by photosystem I P700 chlorophyll a apoprotein A1 (psaA, K02689); photosystem I P700 chlorophyll a apoprotein A2 (psaB, K02690); photosystem I iron-sulfur center (psaC, K02691). Genes: Arabidopsis psaA, psaB, psaC.

Other orthologs on the map:
- F-type H+-transporting ATPase subunit a (ATPF0A, atpB, K02108): E. coli atpB
- F-type H+-transporting ATPase subunit b (ATPF0B, atpF, K02109): E. coli atpF
- F-type H+-transporting ATPase subunit c (ATPF0C, atpE, K02110): E. coli atpE
- F-type H+/Na+-transporting ATPase subunit alpha (ATPF1A, atpA, K02111) [EC 7.1.2.2, 7.2.2.1]: E. coli atpA
- F-type H+/Na+-transporting ATPase subunit beta (ATPF1B, atpD, K02112) [EC 7.1.2.2, 7.2.2.1]: E. coli atpD
- F-type H+-transporting ATPase subunit delta (ATPF1D, atpH, K02113): E. coli atpH
- F-type H+-transporting ATPase subunit epsilon (ATPF1E, atpC, K02114): E. coli atpC
- F-type H+-transporting ATPase subunit gamma (ATPF1G, atpG, K02115): E. coli atpG
- apocytochrome f (petA, K02634)
- cytochrome b6 (petB, K02635)
- cytochrome b6-f complex subunit 4 (petD, K02637)
- plastocyanin (petE, K02638)
- ferredoxin (petF, K02639)
- cytochrome b6-f complex subunit 5 (petG, K02640)
- ferredoxin--NADP+ reductase (petH, K02641) [EC 1.18.1.2]
- cytochrome b6-f complex subunit 6 (petL, K02642)
- cytochrome b6-f complex subunit 7 (petM, K02643)
- photosystem I subunit II (psaD, K02692)
- photosystem I subunit IV (psaE, K02693)
- photosystem I subunit III (psaF, K02694)
- photosystem I subunit VI (psaH, K02695)
- photosystem I subunit VIII (psaI, K02696)
- photosystem I subunit IX (psaJ, K02697)
- photosystem I subunit X (psaK, K02698)
- photosystem I subunit XI (psaL, K02699)
- photosystem I subunit XII (psaM, K02700)
- photosystem I subunit PsaN (psaN, K02701)
- photosystem I 4.8kDa protein (psaX, K02702)
- photosystem II CP47 chlorophyll apoprotein (psbB, K02704)
- photosystem II CP43 chlorophyll apoprotein (psbC, K02705)
- photosystem II cytochrome b559 subunit alpha (psbE, K02707)
- photosystem II cytochrome b559 subunit beta (psbF, K02708)
- photosystem II PsbH protein (psbH, K02709)
- photosystem II PsbI protein (psbI, K02710)
- photosystem II PsbJ protein (psbJ, K02711)
- photosystem II PsbK protein (psbK, K02712)
- photosystem II PsbL protein (psbL, K02713)
- photosystem II PsbM protein (psbM, K02714)
- photosystem II oxygen-evolving enhancer protein 1 (psbO, K02716)
- photosystem II oxygen-evolving enhancer protein 2 (psbP, K02717)
- photosystem II PsbT protein (psbT, K02718)
- photosystem II PsbU protein (psbU, K02719)
- photosystem II cytochrome c550 (psbV, K02720)
- photosystem II PsbW protein (psbW, K02721)
- photosystem II PsbX protein (psbX, K02722)
- photosystem II PsbY protein (psbY, K02723)
- photosystem II PsbZ protein (psbZ, K02724)
- photosystem II 10kDa protein (psbR, K03541)
- photosystem II 22kDa protein (psbS, K03542)
- cytochrome b6-f complex subunit 8 (petN, K03689)
- photosystem II oxygen-evolving enhancer protein 3 (psbQ, K08901)
- photosystem II Psb27 protein (psb27, K08902)
- photosystem II 13kDa protein (psb28, K08903)
- photosystem II Psb28-2 protein (psb28-2, K08904)
- photosystem I subunit V (psaG, K08905)
- cytochrome c6 (petJ, K08906)
- photosystem I subunit PsaO (psaO, K14332)

Other compounds on the map:
- NADPH (C00005)
- NADP+ (C00006)
- Manganese (C00034)
- H+ (C00080)

Modules:
- F-type ATPase, prokaryotes and chloroplasts (M00157)
- Cytochrome b6f complex (M00162)
- Photosystem II (M00161)
- Photosystem I (M00163)

Related pathways:
- Photosynthesis - antenna proteins (map00196)
- Carbon fixation by Calvin cycle (map00710)

References:
- Ferreira KN et al. Architecture of the photosynthetic oxygen-evolving center. Science 303:1831-8 (2004) doi:10.1126/science.1093087
- Kamiya N and Shen JR. Crystal structure of oxygen-evolving photosystem II from Thermosynechococcus vulcanus at 3.7-A resolution. Proc Natl Acad Sci U S A 100:98-103 (2003) doi:10.1073/pnas.0135651100
- Zouni A et al. Crystal structure of photosystem II from Synechococcus elongatus at 3.8 A resolution. Nature 409:739-743 (2001) doi:10.1038/35055589
- Jordan P et al. Three-dimensional structure of cyanobacterial photosystem I at 2.5 A resolution. Nature 411:909-917 (2001) doi:10.1038/35082000
- Jones MR and Fyfe PK. Photosynthesis: new light on biological oxygen production. Curr Biol 17:R318-R321 (2001) doi:10.1016/S0960-9822(01)00174-9
- Shen G et al. Assembly of photosystem I. I. Inactivation of the rubA gene encoding a membrane-associated rubredoxin in the cyanobacterium Synechococcus sp. PCC 7002 causes a loss of photosystem I activity. J Biol Chem 277:20343-54 (2002) doi:10.1074/jbc.M201103200
- PubMed ids linked to this entry: 11217865, 11369223, 11418848, 11914373, 12518057, 14764885
